Organism: Rattus norvegicus

Ligands in cell-cell communication lists:
- Pmch (Pro-MCH): listed by ConnectomeDB2025; PMID 10421367, 10421368, 11375253, 11478907, 11839762

Receptor: Mchr1
Protein name: Melanin-concentrating hormone receptor 1